2-keto-4-methylthiobutyric acid
Homo sapiens, Comparative Toxicogenomics Database, MeSH C014632

2-keto-4-methylthiobutyric acid results in decreased expression of protein:
- CTBP2, CTNNB1 (PMID 28414304)

2-keto-4-methylthiobutyric acid results in decreased activity of protein:
- ODC1 (PMID 16870157)

Effects on cell and tissue processes:
- 2-keto-4-methylthiobutyric acid results in increased apoptotic process, in Pancreas, Cell Line, Tumor (PMID 16870157)
- 2-keto-4-methylthiobutyric acid results in decreased cell population proliferation, in Pancreas, Cell Line, Tumor (PMID 16870157)
- 2-keto-4-methylthiobutyric acid results in decreased cell population proliferation, in Foreskin, Fibroblasts, Cell Line (PMID 16870157)
- 2-keto-4-methylthiobutyric acid results in decreased cell population proliferation, in Liver, Cell Line, Tumor (PMID 16870157)
- 2-keto-4-methylthiobutyric acid results in decreased cell population proliferation, in Breast, Cell Line, Tumor (PMID 16870157)
